Pathway figure: CAMP/PKA pathway in C
Paper: The cAMP/Protein Kinase A Pathway Regulates Virulence and Adaptation to Host Conditions in Cryptococcus neoformans. Mélissa Caza, et al. Front Cell Infect Microbiol. 2019;9:212. PMC6592070, F2
Possible Homo sapiens genes, matched automatically to the figure's text: GIP, PGM2, GAL

Caption: The cAMP/PKA pathway in C. neoformans contains core components including a G-protein coupled receptor Gpr4 [activated by methionine (Met)], a Gα protein Gpa1, a Gβ-like/RACK1 homolog Gib2, Gγ proteins Gpg1 and Gpg2, an RGS protein Crg2 and a GEF Ric8. These proteins along with CO2/HCO3- regulated by the carbonic anhydrase Can2 influence the activity of adenylyl cyclase Cac1 and the production of cAMP. Gib2 potentially promotes cAMP levels through the inhibition of Ras1 functions on Cac1. Unknown GPCRs and the tetraspanin protein Tsp2 sense external glucose and may participate in cAMP/PKA activation. The level of cAMP influences the dissociation of the catalytic (Pka1 and Pka2) and regulatory (Pkr1) subunits of PKA leading to activation of the kinase and downstream signaling. The phosphodiesterase Pde1 influences intracellular cAMP levels.
